Reaction: S-adenosyl-L-homocysteine (MNXM1102167) + a fatty acid methyl ester (MNXM11547) = S-adenosyl-L-methionine (MNXM1363767) + a fatty acid (MNXM739618)
Not balanced or not checked.

The same reaction in each source database:
- MetaCyc: S-adenosyl-L-methionine + a fatty acid => S-adenosyl-L-homocysteine + a fatty acid-methyl ester

Names: fatty-acid O-methyltransferase
EC numbers: 2.1.1.15 (fatty-acid O-methyltransferase)
Source identifiers: MetaCyc FATTY-ACID-O-METHYLTRANSFERASE-RXN
MetaNetX MNXR147262
